Pathway figure: BCL-2 family proteins
Paper: Tipping the balance: toward rational combination therapies to overcome venetoclax resistance in mantle cell lymphoma. Yvonne J. Thus, et al. Leukemia. 2022;36(9):2165-2176. PMC9418002, F2
Possible Homo sapiens genes, matched automatically to the figure's text: BAX, BAD, SYK, BCR, BTK, PMAIP1, BID, CD40, BCL2, BCL6, FOXO4, EIF4E, FOXO3, CXCR4, CXCR5, IL4, IL6, BMF, MYD88, BCL2A1
Possible Mus musculus genes, matched automatically to the figure's text: Bax, Bad, Syk, Bcr, Btk, Pmaip1, Bid, Cd40, Bcl2, Bcl6, Foxo4, Eif4e, Foxo3, Cxcr4, Cxcr5, Il4, Il6, Bmf, Myd88, Stat3, Stat6

Caption: Stimulation of the BCR, IL-Rs, TLRs, growth factor receptors, integrins, chemokine receptors, or other surface molecules such as CD40 result in downstream activation of A PI3K/AKT signaling, B NF-κB signaling, C ERK signaling, and/or D JAK/STAT signaling, all involved in the regulation of BCL-2 family members. Activation of the NF-κB pathway or the JAK/STAT pathway affects the transcription of anti-apoptotic proteins, while activation of the AKT and ERK pathway are also involved in the transcription of pro-apoptotic proteins and in the phosphorylation and the ubiquitination of several BCL-2 family members. 4EBP 4E-binding protein, AKT protein kinase B, BAD BCL-2-associated death promotor, BAFFR BAFF-receptor, BAK BCL-2 homologous antagonist killer, BAX BCL-2-associated X protein, BCL-2 B-cell lymphoma-2, BCL2A1 BCL-2-related protein A1/BFL-1,BCL2L1 BCL-2 like 1, BCL-XL B-cell lymphoma-extra large, BCMA B-cell maturation protein, BCR B-cell receptor, BID BH3-interacting domain death agonist, BIM BCL-2-interacting mediator of cell death, BMF BCL-2-modyfying factor, BTK Bruton’s tyrosine kinase, CD40 cluster of differentiation 40, CREB cAMP response element-binding protein, CXCR4 C-X-C chemokine receptor type 4, eIF4E eukaryotic initiation factor 4E, ELK E-twenty six (ETS) like-1 protein, ERK extracellular signal regulated kinase, FOXO3/4 forkhead box family transcription factors 3/4, GSK3ß glycogen synthase kinase 3ß, IL-4R interleukin 4 receptor, IRAK interleukin-1 receptor associated kinase, JAK Janus kinase, JNK c-Jun N-terminal kinase, MCL-1 myeloid cell leukemia-1, MDM2 mouse double minute 2/E3 ubiquitin-protein ligase, mTOR mammalian target of rapamycin, MYD88 Myeloid differentiation factor 88, NF-κB nuclear factor κB, NIK NF-kappa-B-inducing kinase, PI3K phosphatidylinositol 3-kinase, PKC protein kinase C, PMAIP1 phorbol-12 myristate-13-acetate-induced protein 1/NOXA, PUMA p53-upregulated modulator of apoptosis, STAT signal transducer and activator of transcription, SYK spleen-associated tyrosine kinase, TACI transmembrane activator and CAML [calcium-modulator and cyclophilin ligand] interaction, TLR toll-like receptor.
